Curated chemical-gene interactions, Comparative Toxicogenomics Database
Organism: organism not stated

The compound deficiency affects the activity of protein:
- NOS3 (PMID 20610621)

The compound results in increased activity of protein:
- NOS3 (PMID 11368234)

Interactions in context:
- 2,4-diaminohypoxanthine inhibits the reaction [[GCH1 protein co-treated with Guanosine Triphosphate] results in increased chemical synthesis of the compound] (PMID 7756597)
- GCH1 protein affects the chemical synthesis of the compound (PMID 20610621)
- [GCH1 protein co-treated with Guanosine Triphosphate] results in increased chemical synthesis of the compound (PMID 7756597)
- GCH1 protein results in increased chemical synthesis of the compound (PMID 11368234)
- [NOS2 protein co-treated with the compound] results in increased abundance of Nitric Oxide (PMID 7756597)
- [the compound deficiency affects the activity of NOS3 protein] which results in decreased susceptibility to Nitric Oxide (PMID 20610621)

Compound: sapropterin (MeSH C003402)
